Candidate Homo sapiens genes, from OCR of the figure and alias matching: INS, TH, GRB2

Caption: Two major insulin signaling pathways. (i) The IRS/PI3K/Akt pathway is initiated by phosphorylation of the insulin receptor (IR). This results in the phosphorylation of the IRSs, increased interaction between IRSs and PI3K, and phosphorylation/activation of Akt. This insulin-stimulated metabolic signaling pathway is severely impaired by trauma and hemorrhage (TH) potentially at several steps along the pathway. (ii) Insulin signaling also activates the MEK/ERK pathway, which is only modestly affected by trauma and hemorrhage. Hashed arrows indicate possible cross signaling/effects of the two different pathways. Ins, insulin; IR, insulin receptor; PY, phospho-tyrosine; TH, trauma and hemorrhage; PI3K, phosphatidylinositol 3-kinase; IRSs, insulin receptor substrates; AKT, protein kinase B; MEK, mitogen activated protein kinase kinase; ERK, extracellular signal-regulated kinase; Grb2, growth factor binding protein 2; Sos, son of sevenless complex; Shc, sequence homology of collagen; Ras, rat sarcoma protein; Raf, Ras binding protein.
Paper: Acute Insulin Resistance Following Injury. Li Li, et al. Trends Endocrinol Metab. ;20(9):429-435. PMC2939005, Figure 1
Pathway figure: Two major insulin signaling pathways
